magi3b (ZFIN:ZDB-GENE-060503-301)
Organism: Danio rerio
Type: Gene Ontology causal activity model

Annotated activities:
- magi3b acts causally upstream of or within cilium organization [mutant phenotype: PMID 25139857]
- magi3b acts causally upstream of or within cilium assembly [mutant phenotype: PMID 25139857]
Other statements:
- magi3b (located in cytoplasm) [direct assay: PMID 25139857]